pyruvate fermentation to acetate and lactate I in Acinetobacter baylyi ADP1
Subsystem of OptFlux repository model iAbaylyiV4, a genome-scale metabolic model of Acinetobacter baylyi ADP1. It holds 1 reaction and 3 genes.
The model file names no subsystems; reactions are grouped by the subsystem or pathway that their identifiers have in BiGG, VMH, KEGG or MetaCyc, so a group may be only a fragment of its pathway.

1. pyruvate dehydrogenase
   pyruvate + nad + CoA -> nadh + co2 + acetyl-coa  (cytosol)
   Genes: aceE [ACIAD3507] and ACIAD_RS15855 [ACIAD3506] and lpdA [ACIAD2874]